Pathway figure: mTOR at the nexus of nutrition, growth, ageing and disease
Paper: mTOR at the nexus of nutrition, growth, ageing and disease. Grace Y. Liu, et al. Nat Rev Mol Cell Biol. ;21(4):183-203. PMC7102936, Fig. 3:
Candidate Homo sapiens genes, from OCR of the figure and alias matching: EGFR, PDK1, GRB2, PTEN, TNF, GSK3B, FLCN, FNIP2, CASTOR1, SESN2, RHEB, SLC38A9

Caption: mTOR complex 1 (mTORC1) and mTORC2 integrate upstream environmental information to gate their own activation. Because mTORC1 controls cellular entry into an anabolic state that requires copious amounts of energy and macromolecules, activation of the complex should only occur when amino acids, insulin/growth factors, ATP and oxygen are all readily available. To ensure that all of these requirements are satisfied, mTORC1 must translocate to the lysosome by anchoring onto the Rag GTPases, which are only competent to recruit mTORC1 in the presence of amino acids. Once localized to the lysosomal surface, mTORC1 can be then be activated by the small GTPase Rheb in its GTP-bound state. Importantly, GTP loading of Rheb is promoted by growth factors and opposed by energetic stress or hypoxia. All of these inputs converge on tuberous sclerosis complex (TSC), which acts as a GAP for Rheb. mTORC2 is thought to be primarily regulated by growth factors. Although it is not clear where mTORC2 activation occurs, the pleckstrin homology domain on MAPK-interacting protein 1 (mSIN1) may recruit mTORC2 to the plasma membrane. Positive regulators of the mTORC1 pathway are shown in green, while negative regulators of mTORC1 are shown in blue. AMPK, AMP-activated protein kinase; CASTOR, cellular arginine sensor for mTORC1; EGFR, epidermal growth factor receptor; FLCN, folliculin; GATOR, GAP activity towards the Rags; Grb2, growth factor receptor-bound protein 2; GSK3, glycogen synthase kinase 3; IGF, insulin-like growth factor; IKKβ, inhibitor of nuclear factor κB kinase β; IRS, insulin receptor substrate; LKB1, liver kinase B1; Mek, MAPK/ERK kinase; NF1, neurofibromatosis type 1; PIP2, phosphatidylinositol (4,5)-bisphosphate; PIP3, phosphatidylinositol (3,4,5)-trisphosphate; PTEN, phosphatase and tensin homologue; RSK, p90 ribosomal S6 kinase; SAM, S-adenosylmethionine; SAMTOR, S-adenosylmethionine sensor; Sos, son of sevenless; TNF, tumour necrosis factor.
